APBA1 (Homo sapiens): relations recorded in Comparative Toxicogenomics Database
This database curates links between chemicals and genes. Its gene-to-gene pairs are inferred by rule, often only because both genes are linked to the same chemical, so the cited papers may not show a direct effect.

APBA1 has its expression controlled by TGFB1 [PMID 30165855].
APBA1 is affected by 17beta-estradiol [PMID 30165855]; 2-palmitoylglycerol [PMID 37199045]; Aflatoxin B2 alpha [PMID 30157460]; FR900359 [PMID 37730182]; N(alpha)-methyl-L-tryptophan [PMID 31054353]; N-Nitrosopyrrolidine [PMID 32234424]; O-methyleugenol [PMID 32234424]; Resveratrol [PMID 23557933]; aflatoxin B1 [PMID 27153756, 30157460]; benzo[a]pyrene [PMID 22316170, 27901495, 30157460, 32234424]; benzo[e]pyrene [PMID 30157460]; bisphenol A [PMID 31601247]; cadmium dichloride [PMID 12634122]; diallyl trisulfide [PMID 34995734]; dichromium trioxide [PMID 12634122]; ethyl methanesulfonate [PMID 23649840]; formaldehyde [PMID 23649840]; lead diacetate [PMID 12634122]; lead(0) [PMID 28903495]; methapyrilene [PMID 30157460]; methotrexate [PMID 24449571]; methyl methanesulfonate [PMID 23649840]; nickel atom [PMID 24768652, 25583101]; paracetamol [PMID 29067470, 33387578]; perfluorooctane-1-sulfonic acid [PMID 32588087].
APBA1 is affected by sodium arsenite [PMID 12634122, 29301061]; sunitinib [PMID 31533062]; titanium dioxide [PMID 34973136]; trichostatin A [PMID 24935251, 28542535]; triclosan [PMID 30510588]; valproic acid [PMID 17963808, 25979313, 29154799].